Pathway: Secondary metabolite biosynthesis
Organism: Pseudocercospora fijiensis (strain CIRAD86) (Black leaf streak disease fungus) (Mycosphaerella fijiensis)

Class: Secondary metabolite biosynthesis

Member: Aldo-keto reductase MYCFIDRAFT_156381, gene MYCFIDRAFT_156381, UniProt M3APK9, EC 1.-.-.-
  Function: Aldo-keto reductase; part of the gene cluster that mediates the biosynthesis of an emodin derivative that may be involved in black Sigatoka disease of banana (PubMed:27388157, PubMed:30735556). The pathway begins with the synthesis of atrochrysone thioester by the polyketide synthase PKS8-1 (Probable). The atrochrysone carboxyl ACP thioesterase MYCFIDRAFT_190111 then breaks the thioester bond and releases the atrochrysone carboxylic acid from PKS8-1 (Probable). The decarboxylase MYCFIDRAFT_34057 then catalyzes the concerted decarboxylation-elimination required to convert atochrysone carboxylic acid into emodin anthrone, which is further oxidized to emodin by the anthrone oxygenase MYCFIDRAFT_34418 (Probable). The functions of the other tailoring enzymes as well as the final product of the cluster have still to be identified (Probable).
  Evidence for the pathway: curator inference (PMID:30735556)
Member: Atrochrysone carboxyl ACP thioesterase MYCFIDRAFT_190111, gene MYCFIDRAFT_190111, UniProt M3ANL0, EC 3.1.2.-
  (3R)-atrochrysone 2-carbonyl-[ACP] + H2O => (3R)-atrochrysone 2-carboxylate + holo-[ACP] + H(+) [RHEA:64236] PMID:30735556
  Cofactors: Zn(2+)
  Evidence for the pathway: curator inference (PMID:30735556)
Member: Cytochrome P450 monooxygenase MYCFIDRAFT_204672, gene MYCFIDRAFT_204672, UniProt M3A333, EC 1.14.13.-
  Cofactors: heme
  Location: Membrane; Single-pass membrane protein
  Function: Cytochrome P450 monooxygenase; part of the gene cluster that mediates the biosynthesis of an emodin derivative that may be involved in black Sigatoka disease of banana (PubMed:27388157, PubMed:30735556). The pathway begins with the synthesis of atrochrysone thioester by the polyketide synthase PKS8-1 (Probable). The atrochrysone carboxyl ACP thioesterase MYCFIDRAFT_190111 then breaks the thioester bond and releases the atrochrysone carboxylic acid from PKS8-1 (Probable). The decarboxylase MYCFIDRAFT_34057 then catalyzes the concerted decarboxylation-elimination required to convert atochrysone carboxylic acid into emodin anthrone, which is further oxidized to emodin by the anthrone oxygenase MYCFIDRAFT_34418 (Probable). The functions of the other tailoring enzymes as well as the final product of the cluster have still to be identified (Probable).
  Evidence for the pathway: curator inference (PMID:30735556)
Member: Decarboxylase MYCFIDRAFT_34057, gene MYCFIDRAFT_34057, UniProt M2ZIX2, EC 4.1.1.-
  (3R)-atrochrysone 2-carboxylate + H(+) => (3R)-atrochrysone + CO2 [RHEA:64264] PMID:30735556
  Function: Decarboxylase; part of the gene cluster that mediates the biosynthesis of an emodin derivative that may be involved in black Sigatoka disease of banana (PubMed:27388157, PubMed:30735556). The pathway begins with the synthesis of atrochrysone thioester by the polyketide synthase PKS8-1 (Probable). The atrochrysone carboxyl ACP thioesterase MYCFIDRAFT_190111 then breaks the thioester bond and releases the atrochrysone carboxylic acid from PKS8-1 (Probable). The decarboxylase MYCFIDRAFT_34057 then catalyzes the concerted decarboxylation-elimination required to convert atochrysone carboxylic acid into emodin anthrone, which is further oxidized to emodin by the anthrone oxygenase MYCFIDRAFT_34418 (Probable). The functions of the other tailoring enzymes as well as the final product of the cluster have still to be identified (Probable).
  Evidence for the pathway: curator inference (PMID:30735556)
Member: Anthrone oxygenase MYCFIDRAFT_34418, gene MYCFIDRAFT_34418, UniProt M3APK4, EC 1.10.3.-
  emodin anthrone + O2 => emodin + H2O + H(+) [RHEA:64268] PMID:30735556
  Location: Membrane; Multi-pass membrane protein
  Evidence for the pathway: curator inference (PMID:30735556)
Member: Short chain dehydrogenase MYCFIDRAFT_6125, gene MYCFIDRAFT_6125, UniProt M2ZIX7, EC 1.1.1.-
  Function: Short chain dehydrogenase; part of the gene cluster that mediates the biosynthesis of an emodin derivative that may be involved in black Sigatoka disease of banana (PubMed:27388157, PubMed:30735556). The pathway begins with the synthesis of atrochrysone thioester by the polyketide synthase PKS8-1 (Probable). The atrochrysone carboxyl ACP thioesterase MYCFIDRAFT_190111 then breaks the thioester bond and releases the atrochrysone carboxylic acid from PKS8-1 (Probable). The decarboxylase MYCFIDRAFT_34057 then catalyzes the concerted decarboxylation-elimination required to convert atochrysone carboxylic acid into emodin anthrone, which is further oxidized to emodin by the anthrone oxygenase MYCFIDRAFT_34418 (Probable). The functions of the other tailoring enzymes as well as the final product of the cluster have still to be identified (Probable).
  Evidence for the pathway: curator inference (PMID:30735556)
Member: Aldo-keto reductase MYCFIDRAFT_87468, gene MYCFIDRAFT_87468, UniProt M2YMU7, EC 1.1.1.-
  Function: Aldo-keto reductase; part of the gene cluster that mediates the biosynthesis of an emodin derivative that may be involved in black Sigatoka disease of banana (PubMed:27388157, PubMed:30735556). The pathway begins with the synthesis of atrochrysone thioester by the polyketide synthase PKS8-1 (Probable). The atrochrysone carboxyl ACP thioesterase MYCFIDRAFT_190111 then breaks the thioester bond and releases the atrochrysone carboxylic acid from PKS8-1 (Probable). The decarboxylase MYCFIDRAFT_34057 then catalyzes the concerted decarboxylation-elimination required to convert atochrysone carboxylic acid into emodin anthrone, which is further oxidized to emodin by the anthrone oxygenase MYCFIDRAFT_34418 (Probable). The functions of the other tailoring enzymes as well as the final product of the cluster have still to be identified (Probable).
  Evidence for the pathway: curator inference (PMID:30735556)
Member: Non-reducing polyketide synthase PKS8-1, gene PKS8-1, UniProt M3A326, EC 2.3.1.-
  holo-[ACP] + 8 malonyl-CoA + 8 H(+) => (3R)-atrochrysone 2-carbonyl-[ACP] + 8 CO2 + 8 CoA + 2 H2O [RHEA:64232] PMID:30735556
  Evidence for the pathway: curator inference (PMID:30735556)
